# eg, eagle (Drosophila melanogaster)

Lipid-related gene in the LIPID MAPS Proteome Database (LMP008898). Gene ID 40428. UniProt P15370, M9PIJ7.

Synonyms: CG7383; Dmel\CG7383; eag; Eg; egl; Egl; egon; Egon; EGON; NR0A3; spy; T1
Map Location: 78F2-78F3
Similarity: Belongs to the nuclear hormone receptor family.
Similarity: Contains nuclear receptor DNA-binding domain.
GO function: sequence-specific DNA binding (IEA); sequence-specific DNA binding transcription factor activity (IEA); steroid hormone receptor activity (IEA); zinc ion binding (IEA)
GO process: transcription, DNA-templated (IEA)
GO component: nucleus (IEA)
Domains: Nuclear hormone receptor, ligand-binding; Zinc finger, NHR/GATA-type; Zinc finger, nuclear hormone receptor-type